Gland
Organism: Homo sapiens
Source: UniProt tissue, tissue

Members (5):
1. CSN1S1, CSN2, CSN3, LALBA, SCGB2A2